1-PHOSPHATIDYL-1D-MYO-INOSITOL-34-BISPH (cpd21782) in ModelSEED biochemistry

formula C11H14O19P3R2, charge -5; SMILES *C(=O)OC[C@H](COP(=O)([O-])O[C@H]1[C@H](O)[C@@H](O)[C@H](OP(=O)([O-])[O-])[C@@H](OP(=O)([O-])[O-])[C@H]1O)OC(*)=O

Synonyms: PtdIns(3,4)P2; a 1-phosphatidyl-1D-myo-inositol 3,4-bisphosphate; a 1-phosphatidyl-myo-inositol 3,4-bisphosphate

MetaCyc 1-PHOSPHATIDYL-1D-MYO-INOSITOL-34-BISPH

Formed in:
- ATP + CPD-1108 <=> ADP + H+ + 1-PHOSPHATIDYL-1D-MYO-INOSITOL-34-BISPH (rxn17671, EC 2.7.1.154)
- H2O + PHOSPHATIDYLINOSITOL-345-TRIPHOSPHATE <=> Phosphate + 1-PHOSPHATIDYL-1D-MYO-INOSITOL-34-BISPH (rxn20821, EC 3.1.3.86)
- ATP + CPD-177 <=> ADP + H+ + 1-PHOSPHATIDYL-1D-MYO-INOSITOL-34-BISPH (rxn21258, EC 2.7.1.149)
Consumed in:
- H2O + 1-PHOSPHATIDYL-1D-MYO-INOSITOL-34-BISPH <=> Phosphate + CPD-177 (rxn17855, EC 3.1.3.66)
- H2O + 1-PHOSPHATIDYL-1D-MYO-INOSITOL-34-BISPH <=> Phosphate + CPD-1108 (rxn21250, EC 3.1.3.67)